Pathway figure: Homogeneous Polysaccharide from Fructus Schisandra chinensis (Turz.) Baill Induces Mitochondrial Apoptosis through the Hsp90/AKT Signalling Pathway in HepG2 Cells
Paper: A Homogeneous Polysaccharide from Fructus Schisandra chinensis (Turz.) Baill Induces Mitochondrial Apoptosis through the Hsp90/AKT Signalling Pathway in HepG2 Cells. Yonglin Chen, et al. Int J Mol Sci. 2016 Jul;17(7):1015. PMC4964391, F6

Caption: S. Chinensis polysaccharide-0-1 (SCP-0-1) induced molecular events of mitochondrial apoptosis rather than autophagy. Up-arrows and down-arrows denote the action of positive and negative regulation of specific proteins, respectively. Olid line arrows indicates pathways direction. Crosses and dash line arrows are represented as no appreciable effects on specific pathways. Double vertical lines refers to the induction of cell cycle G2/M arrest.
